Relations of Homo sapiens BCAT2 in HumanCyc, through Pathway Commons
Pathway Commons derived these pairs by rule from the database's reactions. Any PMIDs belong to those reactions, and may not test the pair.

BCAT2 catalyses a step that follows the step catalysed by D2HGDH [PMID 6933702, 7564244, 9165094, 11170829, 11264579, 12269802 and 2 more]; GOT1 [PMID 6933702, 7460273, 11170829, 27827456]; GOT1L1 [PMID 6933702, 11170829]; GPT [PMID 1931970, 6933702, 11170829]; GPT2 [PMID 6933702, 11170829, 11863375]; IDH1 [PMID 6933702, 9165094, 9866202, 11170829, 15173171, 16489927]; IDH2 [PMID 11969, 6933702, 8187868, 9165094, 9866202, 11170829 and 10 more]; L2HGDH [PMID 6933702, 9165094, 11170829, 11264579, 12269802, 15385440 and 2 more]; PSAT1 [PMID 6933702, 11170829, 12633500]; SLC3A2 [PMID 6933702]; SLC6A18 [PMID 6933702, 11170829, 19478081]; SLC7A5 [PMID 6933702]; SLC7A6 [PMID 6933702].
BCAT2 catalyses a step that precedes the step catalysed by EARS2 [PMID 6933702, 9165094, 11170829, 11264579, 12269802, 15779907]; EPRS1 [PMID 6933702, 11170829]; FPGS [PMID 1409616, 6933702, 8662720, 9165094, 10777604, 11170829 and 2 more]; GAD1 [PMID 6933702, 10673368, 11170829]; GAD2 [PMID 6933702, 10673368, 11170829]; GCLC [PMID 6933702, 9675072, 11170829, 16608839]; GCLM [PMID 6933702, 9675072, 11170829, 16608839]; GLUL [PMID 6933702, 8551033, 9359847, 11170829, 19895308]; GOT1 [PMID 6933702, 7460273, 11170829, 27827456]; GOT1L1 [PMID 6933702, 11170829]; GPT [PMID 1931970, 6933702, 11170829]; GPT2 [PMID 6933702, 11170829, 11863375]; HPD [PMID 6933702, 11027593]; NAGS [PMID 6933702, 7126172, 9165094, 11170829, 11264579, 12269802 and 2 more]; PSAT1 [PMID 6933702, 11170829, 12633500]; RIMKLA [PMID 6933702, 11170829]; SLC17A6 [PMID 6933702, 11170829]; SLC17A7 [PMID 6933702, 11170829]; SLC17A8 [PMID 6933702, 11170829]; SLC3A2 [PMID 6933702, 7358676, 11170829]; SLC7A11 [PMID 6933702, 7358676, 11170829].